Organism: Homo sapiens

Regulation collected from pathway and interaction resources:
- CSNK1A1 (Casein kinase I isoform alpha) acts on [this gene product] [HPRD, PhosphoPoint, SPIKE; PMID 11278595, 12062430]
- PRKCI (Protein kinase C iota type) acts on [this gene product] [HPRD, PhosphoPoint, SPIKE; PMID 12893243, 16189514]
- PRKCZ (Protein kinase C zeta type) acts on [this gene product] [HPRD, InnateDB, PhosphoPoint, SPIKE; PMID 12893243, 16189514]
- PRKCA (Protein kinase C alpha type) acts on [this gene product] [HPRD, InnateDB, PhosphoPoint, PhosphoSite, SIGNOR, iPTMnet; PMID 12893243]
- PRKCE (Protein kinase C epsilon type) acts on [this gene product] [HPRD, InnateDB, PhosphoPoint, PhosphoSite, SIGNOR, iPTMnet; PMID 12893243]
- PRKD1 (Serine/threonine-protein kinase D1) acts on [this gene product] [HPRD, InnateDB, PhosphoPoint; PMID 12893243]
- Phosphorylation at Ser87 by PRKCE [HPRD, KEA, PhosphoSite, SIGNOR; PMID 12893243]; PRKCA [HPRD, KEA, PhosphoSite, SIGNOR; PMID 12893243]
- Phosphorylation at Thr276 by PRKCE [HPRD, KEA, PhosphoSite, SIGNOR; PMID 12893243]; PRKCA [HPRD, KEA, PhosphoSite, SIGNOR; PMID 12893243]
- Binding partners, no direction known: [this gene product] [HINT, HPRD; PMID 21057110, 12565890]; ANP32A [HPRD, SPIKE; PMID 12565890, 16713569]; KIF13B [DIP, HINT, IntAct, Wang; PMID 21057110]; NCL [HINT, HPRD, SPIKE; PMID 12565890, 18298663, 16189514]; PSME3 [HPRD, SPIKE; PMID 16169070, 16713569]; SF3A3 [HPRD, SPIKE; PMID 12565890, 16189514]; SRSF2 [HPRD, SPIKE; PMID 12565890, 16713569]

Intercellular roles and location: intracellular

Target: ADAP1
Identifier: O75689
Protein name: Arf-GAP with dual PH domain-containing protein 1